# ydaO-yuaA regulon

Organism: Clostridium phytofermentans ISDg
Source: RegPrecise 3
Regulator type: RNA regulatory element
Size: 1 genes in 1 operons
Method: comparative genomics reconstruction; positions are relative to the first gene's start codon

Regulated operons:
Operon nhaP
  Element: ATGAAACAAATCCGA... at -273 (score 75.1)
  nhaP: NhaP-type Na+/H+ and K+/H+ antiporters

Biological process: Cell wall metabolism; Osmotic stress response
Regulator family: RF00379
Regulog: ydaO-yuaA - Clostridiaceae
